Automatic matches of the figure's words to Mus musculus gene names (unchecked): ci, Ce2, Pon1, Ce1

Caption: Chemical structures and proposed metabolic pathway of vicagrel (Representative metabolites surrounded by dashed lines were not considered in the present study; there were three competitive pathways involving 2-oxo-clopidogrel further metabolism, we mainly focused on the critical pathway to generate AM) ().
Paper: Species Comparison of Pre-systemic Bioactivation of Vicagrel, a New Acetate Derivative of Clopidogrel. Zhi-xia Qiu, et al. Front Pharmacol. 2016;7:366. PMC5054534, F1
Pathway figure: Species Comparison of Pre-systemic Bioactivation of Vicagrel, a New Acetate Derivative of Clopidogrel
